Cofactor and Prosthetic Group Biosynthesis in Escherichia coli IHE3034 (part 1 of 2)
Subsystem of iECOK1_1307, a genome-scale metabolic model of Escherichia coli IHE3034. It holds 228 reactions and 179 genes.

1. Acyl-carrier protein synthase (ACPS1), EC 2.7.8.7
   Apoprotein + CoA => Acyl carrier protein + H+ + Adenosine 3',5'-bisphosphate  (cytosol)
   Genes: acpT or acpS

2. 4-amino-4-deoxychorismate synthase (ADCS), EC 2.6.1.85
   Chorismate + L-Glutamine => 4-amino-4-deoxychorismate + L-Glutamate  (cytosol)
   Genes: pabA and pabB

3. 4-aminobenzoate synthase (ADCL), EC 4.1.3.38
   4-amino-4-deoxychorismate => 4-Aminobenzoate + H+ + Pyruvate  (cytosol)
   Genes: pabC

4. Dihydropteroate synthase (DHPS2), EC 2.5.1.15
   4-Aminobenzoate + 6-hydroxymethyl-dihydropterin pyrophosphate => Dihydropteroate + Diphosphate  (cytosol)
   Genes: folP

5. Dihydrofolate synthase (DHFS), EC 6.3.2.12, 6.3.2.17
   ATP + Dihydropteroate + L-Glutamate => ADP + 7,8-Dihydrofolate + H+ + Phosphate  (cytosol)
   Genes: folC

6. Dihydrofolate reductase (DHFR), EC 1.5.1.3
   7,8-Dihydrofolate + H+ + NADPH <=> NADP+ + 5,6,7,8-Tetrahydrofolate  (cytosol)
   Genes: ECOK1_1725 or folA

7. 1-deoxy-D-xylulose 5-phosphate synthase (DXPS), EC 2.2.1.7
   Glyceraldehyde 3-phosphate + H+ + Pyruvate => CO2 + 1-deoxy-D-xylulose 5-phosphate  (cytosol)
   Genes: dxs

8. 1-deoxy-D-xylulose reductoisomerase (DXPRIi), EC 1.1.1.267
   1-deoxy-D-xylulose 5-phosphate + H+ + NADPH => 2-C-methyl-D-erythritol 4-phosphate + NADP+  (cytosol)
   Genes: dxr

9. 2-C-methyl-D-erythritol 4-phosphate cytidylyltransferase (MEPCT), EC 2.7.7.60
   2-C-methyl-D-erythritol 4-phosphate + CTP + H+ => 4-(cytidine 5'-diphospho)-2-C-methyl-D-erythritol + Diphosphate  (cytosol)
   Genes: ispD

10. 4-(cytidine 5'-diphospho)-2-C-methyl-D-erythritol kinase (CDPMEK), EC 2.7.1.148
   4-(cytidine 5'-diphospho)-2-C-methyl-D-erythritol + ATP => 2-phospho-4-(cytidine 5'-diphospho)-2-C-methyl-D-erythritol + ADP + H+  (cytosol)
   Genes: ispE

11. 2-C-methyl-D-erythritol 2,4-cyclodiphosphate synthase (MECDPS), EC 4.6.1.12
   2-phospho-4-(cytidine 5'-diphospho)-2-C-methyl-D-erythritol => 2-C-methyl-D-erythritol 2,4-cyclodiphosphate + CMP  (cytosol)
   Genes: ispF

12. 2C-methyl-D-erythritol 2,4 cyclodiphosphate dehydratase (MECDPDH5)
   2-C-methyl-D-erythritol 2,4-cyclodiphosphate + 2 Flavodoxin reduced + H+ => 2 Flavodoxin semi oxidized + 1-hydroxy-2-methyl-2-(E)-butenyl 4-diphosphate + H2O  (cytosol)
   Genes: (fldB and ispG) or (fldA and ispG)

13. 1-hydroxy-2-methyl-2-(E)-butenyl 4-diphosphate reductase (dmpp) (DMPPS), EC 1.17.1.2
   1-hydroxy-2-methyl-2-(E)-butenyl 4-diphosphate + H+ + NADH => Dimethylallyl diphosphate + H2O + NAD+  (cytosol)
   Genes: ispH

14. Dimethylallyltranstransferase (DMATT), EC 2.5.1.1
   Dimethylallyl diphosphate + Isopentenyl diphosphate => Geranyl diphosphate + Diphosphate  (cytosol)
   Genes: ispA

15. Geranyltranstransferase (GRTT), EC 2.5.1.10
   Geranyl diphosphate + Isopentenyl diphosphate => Farnesyl diphosphate + Diphosphate  (cytosol)
   Genes: ispA

16. Heme O synthase (HEMEOS), EC 2.5.1.-
   Farnesyl diphosphate + H2O + Protoheme => Heme O + Diphosphate  (cytosol)
   Genes: cyoE

17. Octaprenyl pyrophosphate synthase (OCTDPS), EC 2.5.1.90
   Farnesyl diphosphate + 5 Isopentenyl diphosphate => All-trans-Octaprenyl diphosphate + 5 Diphosphate  (cytosol)
   Genes: ispB

18. 1,4-dihydroxy-2-naphthoate octaprenyltransferase (DHNAOT4), EC 2.5.1.74
   1,4-Dihydroxy-2-naphthoate + H+ + All-trans-Octaprenyl diphosphate => 2-Demethylmenaquinol 8 + CO2 + Diphosphate  (cytosol)
   Genes: menA

19. S-adenosylmethione:2-demthylmenaquinole methyltransferase (menaquinone 8) (AMMQLT8), EC 2.1.1.163
   2-Demethylmenaquinol 8 + S-Adenosyl-L-methionine => S-Adenosyl-L-homocysteine + H+ + Menaquinol 8  (cytosol)
   Genes: ubiE

20. Hydroxybenzoate octaprenyltransferase (HBZOPT), EC 2.5.1.39
   4-Hydroxybenzoate + All-trans-Octaprenyl diphosphate => 3-Octaprenyl-4-hydroxybenzoate + Diphosphate  (cytosol)
   Genes: ubiA

21. Octaprenyl-hydroxybenzoate decarboxylase (OPHBDC), EC 4.1.1.98
   3-Octaprenyl-4-hydroxybenzoate + H+ => 2-Octaprenylphenol + CO2  (cytosol)
   Genes: ubiD and ubiX

22. 2-Octaprenylphenol hydroxylase (OPHHX)
   2-Octaprenylphenol + 0.5 O2 => 2-Octaprenyl-6-hydroxyphenol  (cytosol)
   Genes: ubiB

23. 2-octaprenyl-6-hydroxyphenol methylase (OHPHM), EC 2.1.1.222
   2-Octaprenyl-6-hydroxyphenol + S-Adenosyl-L-methionine => 2-Octaprenyl-6-methoxyphenol + S-Adenosyl-L-homocysteine + H+  (cytosol)
   Genes: ubiG

24. 2-octaprenyl-6-methoxyphenol hydroxylase (OMPHHX)
   2-Octaprenyl-6-methoxyphenol + 0.5 O2 => 2-Octaprenyl-6-methoxy-1,4-benzoquinol  (cytosol)
   Genes: ubiH

25. 2-Octaprenyl-6-methoxy-benzoquinol methylase (OMBZLM), EC 2.1.1.201
   2-Octaprenyl-6-methoxy-1,4-benzoquinol + S-Adenosyl-L-methionine => 2-Octaprenyl-3-methyl-6-methoxy- 1,4-benzoquinol + S-Adenosyl-L-homocysteine + H+  (cytosol)
   Genes: ubiE

26. 2-Octaprenyl-3-methyl-6-methoxy-1,4-benzoquinol hydroxylase (OMMBLHX)
   2-Octaprenyl-3-methyl-6-methoxy- 1,4-benzoquinol + 0.5 O2 => 2-Octaprenyl-3-methyl-5-hydroxy-6-methoxy-1,4-benzoquinol  (cytosol)
   Genes: ubiF

27. 3-Dimethylubiquinonol 3-methyltransferase (DMQMT), EC 2.1.1.64
   2-Octaprenyl-3-methyl-5-hydroxy-6-methoxy-1,4-benzoquinol + S-Adenosyl-L-methionine => S-Adenosyl-L-homocysteine + H+ + Ubiquinol-8  (cytosol)
   Genes: ubiG

28. 2-Octaprenyl-3-methyl-6-methoxy-1,4-benzoquinol hydroxylase (anaerobic) (OMMBLHX3)
   2-Octaprenyl-3-methyl-6-methoxy- 1,4-benzoquinol + 2 ATP + 3 H2O + NAD+ => 2-Octaprenyl-3-methyl-5-hydroxy-6-methoxy-1,4-benzoquinol + 2 ADP + 3 H+ + NADH + 2 Phosphate  (cytosol)

29. 2-octaprenyl-6-methoxyphenol hydroxylase (anaerobic) (OMPHHX3)
   2-Octaprenyl-6-methoxyphenol + 2 ATP + 3 H2O + NAD+ => 2-Octaprenyl-6-methoxy-1,4-benzoquinol + 2 ADP + 3 H+ + NADH + 2 Phosphate  (cytosol)

30. 2-Octaprenylphenol hydroxylase (anaerobic) (OPHHX3)
   2-Octaprenylphenol + 2 ATP + 3 H2O + NAD+ => 2-Octaprenyl-6-hydroxyphenol + 2 ADP + 3 H+ + NADH + 2 Phosphate  (cytosol)

31. Undecaprenyl diphosphate synthase (UDCPDPS), EC 2.5.1.31
   Farnesyl diphosphate + 8 Isopentenyl diphosphate => 8 Diphosphate + Undecaprenyl diphosphate  (cytosol)
   Genes: uppS

32. Isopentenyl-diphosphate D-isomerase (IPDDI), EC 5.3.3.2
   Isopentenyl diphosphate <=> Dimethylallyl diphosphate  (cytosol)
   Genes: idi

33. 1-hydroxy-2-methyl-2-(E)-butenyl 4-diphosphate reductase (ipdp) (IPDPS), EC 1.17.1.2
   1-hydroxy-2-methyl-2-(E)-butenyl 4-diphosphate + H+ + NADH => H2O + Isopentenyl diphosphate + NAD+  (cytosol)
   Genes: ispH

34. 2C-methyl-D-erythritol 2,4 cyclodiphosphate dehydratase (MECDPDH2)
   2-C-methyl-D-erythritol 2,4-cyclodiphosphate + NADH => 1-hydroxy-2-methyl-2-(E)-butenyl 4-diphosphate + H2O + NAD+  (cytosol)
   Genes: ispG

35. Pyridoxine 5'-phosphate synthase (PDX5PS)
   1-deoxy-D-xylulose 5-phosphate + NAD+ + O-Phospho-4-hydroxy-L-threonine => CO2 + 2 H2O + H+ + NADH + Pyridoxine 5'-phosphate + Phosphate  (cytosol)
   Genes: pdxA and pdxJ

36. Pyridoxine 5'-phosphate oxidase (anaerboic (PDX5PO2)
   NAD+ + Pyridoxine 5'-phosphate => H+ + NADH + Pyridoxal 5'-phosphate  (cytosol)

37. D-alanine transaminase (ALATA_D2)
   D-Alanine + Pyridoxal 5'-phosphate => Pyridoxamine 5'-phosphate + Pyruvate  (cytosol)
   Genes: glyA or ltaE

38. Hypothetical enyme (HYPOE), EC 3.1.3.74
   H2O + Pyridoxamine 5'-phosphate => Phosphate + Pyridoxamine  (cytosol)

39. Pyridoxamine kinase (PYDAMK), EC 2.7.1.35
   ATP + Pyridoxamine => ADP + H+ + Pyridoxamine 5'-phosphate  (cytosol)
   Genes: pdxK

40. Pyridoxamine 5'-phosphate oxidase (PYAM5PO), EC 1.4.3.5
   H2O + O2 + Pyridoxamine 5'-phosphate => Hydrogen peroxide + Ammonium + Pyridoxal 5'-phosphate  (cytosol)
   Genes: pdxH

41. Alanine transaminase (ALATA_L2)
   L-Alanine + Pyridoxal 5'-phosphate => Pyridoxamine 5'-phosphate + Pyruvate  (cytosol)
   Genes: ltaE or glyA

42. Pyridoxal 5-phosphate phosphatase (PYDXPP), EC 3.1.3.74
   H2O + Pyridoxal 5'-phosphate => Phosphate + Pyridoxal  (cytosol)
   Genes: cof or ECOK1_4276 or ybhA

43. Pyridoxal kinase (PYDXK), EC 2.7.1.35
   ATP + Pyridoxal => ADP + H+ + Pyridoxal 5'-phosphate  (cytosol)
   Genes: pdxY or pdxK

44. Pyridoxine 5'-phosphate oxidase (PDX5POi), EC 1.4.3.5
   O2 + Pyridoxine 5'-phosphate => Hydrogen peroxide + Pyridoxal 5'-phosphate  (cytosol)
   Genes: pdxH

45. Pyridoxine 5-phosphate phosphatase (PDXPP), EC 3.1.3.74
   H2O + Pyridoxine 5'-phosphate => Phosphate + Pyridoxine  (cytosol)
   Genes: ybhA

46. Pyridoxine kinase (PYDXNK), EC 2.7.1.35
   ATP + Pyridoxine => ADP + H+ + Pyridoxine 5'-phosphate  (cytosol)
   Genes: pdxK

47. Thiazole phosphate synthesis (THZPSN3)
   ATP + Dehydroglycine + 1-deoxy-D-xylulose 5-phosphate + H+ + IscS with bound sulfur + NADPH => 4-Methyl-5-(2-phosphoethyl)-thiazole + AMP + CO2 + 2 H2O + IscS sulfur acceptor protein + NADP+ + Diphosphate  (cytosol)
   Genes: iscS and thiF and thiH and thiI and thiS

48. Thiamine-phosphate diphosphorylase (TMPPP), EC 2.5.1.3
   2-Methyl-4-amino-5-hydroxymethylpyrimidine diphosphate + 4-Methyl-5-(2-phosphoethyl)-thiazole + H+ => Diphosphate + Thiamin monophosphate  (cytosol)
   Genes: thiE

49. Thiamine-phosphate kinase (TMPK), EC 2.7.4.16
   ATP + Thiamin monophosphate => ADP + Thiamine diphosphate  (cytosol)
   Genes: thiL

50. Thiamin pyrophosphatase (TDP), EC 3.6.1.-, 3.6.1.15
   H2O + Thiamine diphosphate => H+ + Phosphate + Thiamin monophosphate  (cytosol)
   Genes: ECOK1_1242

51. ThDP adenylyl transferase (ThDPAT), EC 2.7.7
   ADP + H+ + Thiamine diphosphate => Adenosine thiamine triphosphate + Phosphate  (cytosol)

52. ISC Cysteine desulfuration (ICYSDS)
   L-Cysteine + IscS sulfur acceptor protein => L-Alanine + IscS with bound sulfur  (cytosol)
   Genes: iscS

53. 8-amino-7-oxononanoate synthase (AOXSr2), EC 2.3.1.47
   L-Alanine + Pimeloyl-[acyl-carrier protein] => 8-Amino-7-oxononanoate + Acyl carrier protein + CO2  (cytosol)
   Genes: bioF

54. Adenosylmethionine-8-amino-7-oxononanoate transaminase (AMAOTr), EC 2.6.1.62
   8-Amino-7-oxononanoate + S-Adenosyl-L-methionine <=> S-Adenosyl-4-methylthio-2-oxobutanoate + 7,8-Diaminononanoate  (cytosol)
   Genes: bioA

55. Dethiobiotin synthase (DBTS), EC 6.3.3.3
   ATP + CO2 + 7,8-Diaminononanoate => ADP + Dethiobiotin + 3 H+ + Phosphate  (cytosol)
   Genes: bioD

56. Biotin synthase (BTS5)
   [2Fe-2S] iron-sulfur cluster + S-Adenosyl-L-methionine + Dethiobiotin => [2Fe-1S] desulfurated iron-sulfur cluster + Biotin + 5'-Deoxyadenosine + H+ + L-Methionine  (cytosol)
   Genes: bioB

57. ISC [2Fe-2S] regeneration (I2FE2SR)
   [2Fe-1S] desulfurated iron-sulfur cluster + IscS with bound sulfur + IscU scaffold protein => 4 H+ + IscS sulfur acceptor protein + IscU with bound [2Fe-2S] cluster  (cytosol)
   Genes: iscS and iscU

58. ISC [2Fe-2S] Synthesis II (I2FE2SS2)
   FADH2 + 2 Fe2+ + 2 IscS with bound sulfur + IscU with bound [2Fe-2S] cluster => FAD + 6 H+ + 2 IscS sulfur acceptor protein + IscU with two bound [2Fe-2S] clusters  (cytosol)
   Genes: cyaY and iscS and iscU

59. ISC [4Fe-4S] Reduction (I4FE4SR)
   FADH2 + 2 H+ + IscU with two bound [2Fe-2S] clusters => FAD + IscU with bound [4Fe-4S] cluster  (cytosol)
   Genes: iscU

60. ISC [4Fe-4S] Transfer (I4FE4ST)
   4 H+ + IscU with bound [4Fe-4S] cluster => [4Fe-4S] iron-sulfur cluster + IscU scaffold protein  (cytosol)
   Genes: iscA and iscU

61. Iron-sulfur cluster damage (peroxide, spontaneous) (FESD1s)
   2 [4Fe-4S] iron-sulfur cluster + Hydrogen peroxide + 2 H+ => 2 [3Fe-4S] damaged iron-sulfur cluster + 2 Iron (Fe3+) + 2 H2O  (cytosol)
   Genes: none (spontaneous)

62. Iron-sulfur cluster repair (FESR)
   [3Fe-4S] damaged iron-sulfur cluster + Fe2+ => [4Fe-4S] iron-sulfur cluster  (cytosol)
   Genes: ECOK1_4729

63. Iron-sulfur cluster damage (nitrous oxide, spontaneous) (FESD2s)
   2 [4Fe-4S] iron-sulfur cluster + 2 H+ + 2 Nitric oxide => 2 [3Fe-4S] damaged iron-sulfur cluster + 2 Iron (Fe3+) + H2O + Nitrous oxide  (cytosol)
   Genes: none (spontaneous)

64. Fe(III) reduction (FE3Ri)
   FADH2 + 2 Iron (Fe3+) => FAD + 2 Fe2+ + 2 H+  (cytosol)
   Genes: fre

65. Ferrochelatase (FCLT), EC 4.99.1.1
   Fe2+ + Protoporphyrin => 2 H+ + Protoheme  (cytosol)
   Genes: hemH

66. ISC [2Fe-2S] Synthesis (I2FE2SS)
   FADH2 + 2 Fe2+ + 2 IscS with bound sulfur + IscU scaffold protein => FAD + 6 H+ + 2 IscS sulfur acceptor protein + IscU with bound [2Fe-2S] cluster  (cytosol)
   Genes: cyaY and iscS and iscU

67. ISC [2Fe-2S] Transfer (I2FE2ST)
   4 H+ + IscU with bound [2Fe-2S] cluster => [2Fe-2S] iron-sulfur cluster + IscU scaffold protein  (cytosol)
   Genes: iscA and iscU

68. SUF [2Fe-2S] Synthesis (S2FE2SS)
   ATP + FADH2 + 2 Fe2+ + H2O + SufBCD scaffold complex + 2 SufSE with bound sulfur => ADP + FAD + 7 H+ + Phosphate + SufBCD with bound [2Fe-2S] cluster + 2 SufSE sulfur acceptor complex  (cytosol)
   Genes: cyaY and sufB and sufC and sufD and sufE and sufS

69. SUF [2Fe-2S] Transfer (S2FE2ST)
   4 H+ + SufBCD with bound [2Fe-2S] cluster => [2Fe-2S] iron-sulfur cluster + SufBCD scaffold complex  (cytosol)
   Genes: sufA and sufB and sufC and sufD

70. SUF [2Fe-2S] regeneration (S2FE2SR)
   [2Fe-1S] desulfurated iron-sulfur cluster + ATP + H2O + SufBCD scaffold complex + SufSE with bound sulfur => ADP + 5 H+ + Phosphate + SufBCD with bound [2Fe-2S] cluster + SufSE sulfur acceptor complex  (cytosol)
   Genes: sufB and sufC and sufD and sufE and sufS

71. SUF [2Fe-2S] Synthesis II (S2FE2SS2)
   ATP + FADH2 + 2 Fe2+ + H2O + SufBCD with bound [2Fe-2S] cluster + 2 SufSE with bound sulfur => ADP + FAD + 7 H+ + Phosphate + SufBCD with two bound [2Fe-2S] clusters + 2 SufSE sulfur acceptor complex  (cytosol)
   Genes: cyaY and sufB and sufC and sufD and sufE and sufS

72. SUF [4Fe-4S] Reduction (S4FE4SR)
   FADH2 + 2 H+ + SufBCD with two bound [2Fe-2S] clusters => FAD + SufBCD with bound [4Fe-4S] cluster  (cytosol)
   Genes: sufB and sufC and sufD

73. SUF [4Fe-4S] Transfer (S4FE4ST)
   4 H+ + SufBCD with bound [4Fe-4S] cluster => [4Fe-4S] iron-sulfur cluster + SufBCD scaffold complex  (cytosol)
   Genes: sufA and sufB and sufC and sufD

74. Lipoate synthase (LIPOS)
   [4Fe-4S] iron-sulfur cluster + 2 S-Adenosyl-L-methionine + H+ + NAD+ + Octanoate (protein bound) => [2Fe-2S] iron-sulfur cluster + 2 5'-Deoxyadenosine + 2 Fe2+ + Lipoate (protein bound) + 2 L-Methionine + NADH  (cytosol)
   Genes: lipA

75. 5'-deoxyadenosine nuclosidase (5DOAN)
   5'-Deoxyadenosine + H2O => 5'-deoxyribose + Adenine  (cytosol)
   Genes: mtnN

76. Sirohydrochlorin ferrochelatase (SHCHF), EC 4.99.1.4
   Fe2+ + Sirohydrochlorin => 3 H+ + Siroheme  (cytosol)
   Genes: cysG

77. SUF Cysteine desulfuration (SCYSDS)
   L-Cysteine + SufSE sulfur acceptor complex => L-Alanine + SufSE with bound sulfur  (cytosol)
   Genes: sufE and sufS

78. MoaD sulfuration (nadh, assumed) (MOADSUx)
   IscS with bound sulfur + MoaD Protein with bound AMP + NADH => AMP + IscS sulfur acceptor protein + MoaD Protein with thiocarboxylate + NAD+  (cytosol)
   Genes: iscS and moaD

79. Molybdopterin synthase (MPTS)
   Cyclic pyranopterin monophosphate + Copper + 2 MoaD Protein with thiocarboxylate => 5 H+ + 2 MoaD Protein with carboxylate + Molybdopterin  (cytosol)
   Genes: moaD and moaE

80. Molybdopterin synthase sulfurylase (MPTSS)
   ATP + H+ + MoaD Protein with carboxylate => MoaD Protein with bound AMP + Diphosphate  (cytosol)
   Genes: moeB

81. Molybdopterin adenylyltransferase (MPTAT), EC 2.7.7.75
   ATP + H+ + Molybdopterin => Adenylated molybdopterin + Diphosphate  (cytosol)
   Genes: mog

82. Bis-molybdenum cofactor synthase (BMOCOS)
   Molybdenum cofactor + Adenylated molybdopterin => AMP + Bis-molybdenum cofactor + Copper  (cytosol)
   Genes: moeA

83. Bis-molybdopterin guanine dinucleotide synthase (single GDP) (BMOGDS1)
   Bis-molybdenum cofactor + GTP + H+ => Bis-molybdopterin mono-guanine dinucleotide + Diphosphate  (cytosol)
   Genes: mobA or (mobA and mobB)

84. Bis-molybdopterin guanine dinucleotide synthase (BMOGDS2)
   Bis-molybdopterin mono-guanine dinucleotide + GTP + H+ => Bis-molybdopterin guanine dinucleotide + Diphosphate  (cytosol)
   Genes: mobA or (mobA and mobB)

85. Tungsten bispterin cofactor synthase (BWCOS)
   Adenylated molybdopterin + Tungsten binding cofactor => AMP + Tungsten bispterin cofactor + Copper  (cytosol)
   Genes: moeA

86. Tungsten bispterin guanine dinucleotide synthase (single GDP) (BWCOGDS1)
   Tungsten bispterin cofactor + GTP + H+ => Tungsten bispterin cofactor mono-guanine dinucleotide + Diphosphate  (cytosol)
   Genes: mobA or (mobA and mobB)

87. Tungsten bispterin guanine dinucleotide synthase (BWCOGDS2)
   Tungsten bispterin cofactor mono-guanine dinucleotide + GTP + H+ => Tungsten bispterin cofactor guanine dinucleotide + Diphosphate  (cytosol)
   Genes: mobA or (mobA and mobB)

88. Molybdenum cofactor synthase (MOCOS)
   2 H+ + Molybdate + Adenylated molybdopterin => AMP + Copper + H2O + Molybdenum cofactor  (cytosol)
   Genes: moeA

89. Molybdopterin cytidine dinucleotide synthase (MOCDS)
   CTP + H+ + Molybdenum cofactor => Molybdopterin cytosine dinucleotide + Diphosphate  (cytosol)
   Genes: ECOK1_3263

90. Molybdopterin guanine dinucleotide synthase (MOGDS)
   GTP + H+ + Molybdenum cofactor => Molybdopterin guanine dinucleotide + Diphosphate  (cytosol)
   Genes: mobA or (mobA and mobB)

91. Tungsten pterin cofactor synthase (WCOS)
   2 H+ + Adenylated molybdopterin + Tungstate => AMP + Copper + H2O + Tungsten binding cofactor  (cytosol)
   Genes: moeA

92. Thiazole phosphate synthesis (THZPSN)
   ATP + L-Cysteine + 1-deoxy-D-xylulose 5-phosphate + L-Tyrosine => 4-Hydroxy-benzyl alcohol + 4-Methyl-5-(2-phosphoethyl)-thiazole + L-Alanine + AMP + CO2 + H2O + H+ + Diphosphate  (cytosol)
   Genes: iscS and thiF and (thiH and thiG) and thiI and thiS

93. Gamma-glutamylcysteine synthetase (GLUCYS), EC 6.3.2.2
   ATP + L-Cysteine + L-Glutamate => ADP + Gamma-L-Glutamyl-L-cysteine + H+ + Phosphate  (cytosol)
   Genes: gshA

94. Glutathione synthetase (GTHS), EC 6.3.2.3
   ATP + Gamma-L-Glutamyl-L-cysteine + Glycine => ADP + Reduced glutathione + H+ + Phosphate  (cytosol)
   Genes: gshB

95. Formaldehyde glutathione ligase (spontaneous) (FALGTHLs), EC 4.4.1.22
   Formaldehyde + Reduced glutathione <=> Hydroxymethylglutathione  (cytosol)
   Genes: none (spontaneous)

96. Formaldehyde dehydrogenase (FALDH2), EC 1.1.1.284
   Hydroxymethylglutathione + NAD+ <=> S-Formylglutathione + H+ + NADH  (cytosol)
   Genes: adhC

97. S-Formylglutathione hydralase (SFGTHi), EC 3.1.2.12
   S-Formylglutathione + H2O => Formate + Reduced glutathione + H+  (cytosol)
   Genes: fghA or fghA

98. Glutathione oxidoreductase (GTHOr), EC 1.8.1.7
   Oxidized glutathione + H+ + NADPH <=> 2 Reduced glutathione + NADP+  (cytosol)
   Genes: gor

99. Glutamyl-tRNA synthetase (GLUTRS), EC 6.1.1.17, 6.1.1.24
   ATP + L-Glutamate + TRNA (Glu) => AMP + L-Glutamyl-tRNA(Glu) + Diphosphate  (cytosol)
   Genes: gltX

100. Glutamyl-tRNA reductase (GLUTRR), EC 1.2.1.70
   L-Glutamyl-tRNA(Glu) + H+ + NADPH => L-Glutamate 1-semialdehyde + NADP+ + TRNA (Glu)  (cytosol)
   Genes: hemA

101. Glutamate-1-semialdehyde aminotransferase (G1SAT), EC 5.4.3.8
   L-Glutamate 1-semialdehyde <=> 5-Amino-4-oxopentanoate  (cytosol)
   Genes: hemL

102. Porphobilinogen synthase (PPBNGS), EC 4.2.1.24
   2 5-Amino-4-oxopentanoate => 2 H2O + H+ + Porphobilinogen  (cytosol)
   Genes: hemB

103. Hydroxymethylbilane synthase (HMBS), EC 2.5.1.61, 4.3.1.8
   H2O + 4 Porphobilinogen => Hydroxymethylbilane + 4 Ammonium  (cytosol)
   Genes: hemC

104. Uroporphyrinogen-III synthase (UPP3S), EC 4.2.1.75
   Hydroxymethylbilane => H2O + Uroporphyrinogen III  (cytosol)
   Genes: hemD

105. Uroporphyrinogen methyltransferase (UPP3MT), EC 2.1.1.107
   2 S-Adenosyl-L-methionine + Uroporphyrinogen III => 2 S-Adenosyl-L-homocysteine + Dihydrosirohydrochlorin + H+  (cytosol)
   Genes: ECOK1_4250 or cysG

106. Sirohydrochlorin cobaltochelatase (DSCLCOCH), EC 4.99.1.3
   Co2+ + Dihydrosirohydrochlorin => Cobalt-precorrin-2 + 2 H+  (cytosol)
   Genes: cysG

107. Sirohydrochlorin dehydrogenase (NAD) (SHCHD2), EC 1.3.1.76
   Dihydrosirohydrochlorin + NAD+ => H+ + NADH + Sirohydrochlorin  (cytosol)
   Genes: cysG

108. Uroporphyrinogen decarboxylase (uroporphyrinogen III) (UPPDC1), EC 4.1.1.37
   4 H+ + Uroporphyrinogen III => 4 CO2 + Coproporphyrinogen III  (cytosol)
   Genes: hemE

109. Coproporphyrinogen oxidase (O2 required) (CPPPGO), EC 1.3.3.3
   Coproporphyrinogen III + 2 H+ + O2 => 2 CO2 + 2 H2O + Protoporphyrinogen IX  (cytosol)
   Genes: hemF